Cell death pathways involved in AMI and IR
BAK and BAX: Therapeutic Targets for Acute Myocardial Infarction and Myocardial Ischemia-Reperfusion Injury. Zejun Xu, et al. Biology (Basel). 2026 Jan;15(1). PMC12784964, F1

Cell death pathways involved in AMI and IR. Apoptosis and necroptosis pathways. Apoptosis (left) can be initiated through the death receptor pathway or the mitochondrial pathway. In the death receptor pathway, upon activation, death receptors directly activate downstream of the Caspase 8-Caspase 3/7 cascade, leading to the induction of apoptosis. Additionally, Caspase 8 cleaves BID into tBID, which subsequently activates BAK or BAX, amplifying the apoptosis through the mitochondrial apoptotic pathway. The mitochondrial apoptotic pathway can be activated under the influence of various factors such as nutrition deprivation, DNA damage, the induction of apoptosis-sensitizing proteins like PUMA, or the inhibition of anti-apoptotic proteins such as BCL2 by toxic agents, which mediates the oligomerization of BAK/BAX to mitochondrial outer membrane permeabilization (MOMP) and the release of cytochrome C, ultimately initiating apoptosis. Necroptosis (right): In cases where death receptor signaling is activated but apoptosis is insufficient or in the presence of viral infection or TLR activation, RIP3/RIP1 forms a phosphorylated complex (necrosome), which induces the phosphorylation of MLKL, which translocates to cell membrane, and induces necroptosis. In some cases, phosphorylated MLKL anchors to mitochondria, where it promotes the degradation of MCL1, liberating a small amount of free BAK or BAX. This stimulates the opening of the mitochondrial permeability transition pore (MPTP), leading to the release of mitochondrial matrix contents and the induction of necroptosis. Some studies have indicated that during the MPTP process, mitochondria release mtDNA to induce the cGAS/cGAMP/STING/TBK1 pathway, subsequently triggering inflammation through the NF-κB and IRF3 pathways [50,51,55,56]

Automatic matches of the figure's words to Homo sapiens gene names (unchecked): TLR3, TLR4, BAD, BCL2, CASP8, BAX, MCL1, MLKL, CASP3, CASP7, APAF1, ZBP1
Automatic matches of the figure's words to Mus musculus gene names (unchecked): Tlr3, Tlr4, Bad, Bcl2, Casp8, Bax, Mcl1, Mlkl, Casp3, Casp7, Apaf1, Zbp1
